Antiviral response enabled by sirt7 Drer
GO-CAM causal activity model. Organism: Danio rerio.
Gene products: sirt7

Activities:
1. activity of sirt7 [PMID 34799424]
   is causally upstream of or within antiviral innate immune response [PMID 34799424]